Possible Homo sapiens genes, matched automatically to the figure's text: RBX1, NFE2L2, KEAP1

Caption: The canonical KEAP1/NFE2L2 antioxidant signalling pathway, induced by electrophilic ligands. (A) In basal conditions, KEAP1 dimer and NFE2L2 are bound together, with the DLG and ETGE amino acid domains of NFE2L2. This sustains the constant ubiquitination of NFE2L2 and its resulting turnover by proteasomal degradation. (B) In OS, Cys-residues of KEAP1 bind electrophilic ligands (E), leading to a loosening of the DLG-binding, a subsequent cessation of ubiquitination and finally the detachment of NFE2L2 from the complex. After its transfer to the nucleus, NFE2L2 acts as a transcription factor for ARE-dependent antioxidant genes. Abbreviations: CUL3, adaptor component Cullin 3; DLG, Asp-Lys-Gly motif; E3, E3 ubiquitin ligase; ETGE, Glu-Thr-Gly-Glu motif; KKK, lysine-rich domain; RBX1, RING box protein 1. Other abbreviations are explained in the list of abbreviations.
Paper: The Regulation of NFE2L2 (NRF2) Signalling and Epithelial-to-Mesenchymal Transition in Age-Related Macular Degeneration Pathology. Juha M. T. Hyttinen, et al. Int J Mol Sci. 2019 Nov;20(22):5800. PMC6888570, F2
Pathway figure: Canonical KEAP1/NFE2L2 antioxidant signalling pathway, induced by electrophilic ligands
